N-Acetylneuraminic Acid
Salmo salar, Comparative Toxicogenomics Database, MeSH D019158

Effects on cell and tissue processes:
- [Dichlorodiphenyl Dichloroethylene affects cellular carbohydrate metabolic process] which results in increased abundance of N-Acetylneuraminic Acid, in Hepatocytes, Cells, Cultured (PMID 29148584)
